Ortholog: universal stress protein C
KEGG ortholog K14064
Symbol: uspC

## Functional classification
* KEGG Orthology (KO) > Not Included in Pathway or Brite > Unclassified: signaling and cellular processes > Signaling proteins

## Genes in model organisms
* Escherichia coli K-12 MG1655: uspC

## Cross-references
* COG: COG0589

## References
* Gustavsson N et al. The universal stress protein paralogues of Escherichia coli are co-ordinately regulated and co-operate in the defence against DNA damage. Mol Microbiol 43:107-17 (2002) PMID:11849540
